Reaction: 3-Oxo-Delta5-steroid = 3-Oxo-Delta4-steroid
Mass and charge balanced.
Compounds:
- 3-Oxo-Delta5-steroid (MNXM734927; keggC:C01034), C19H28O, charge 0, SMILES CC12CCCC1C1CC=C3CC(=O)CCC3(C)C1CC2
- 3-Oxo-Delta4-steroid (MNXM735200; keggC:C00619), C19H28O, charge 0, SMILES CC12CCCC1C1CCC3=CC(=O)CCC3(C)C1CC2

The same reaction in each source database:
- KEGG: 3-Oxo-Delta5-steroid <=> 3-Oxo-Delta4-steroid
- ModelSEED: 3-Oxo-delta5-steroid = 3-Oxo-delta4-steroid

Names: 3-oxo-delta5-steroid delta5-delat4-isomerase; 3-Oxo-delta5-steroid delta5-delat4-isomerase; R02644; steroid Delta-isomerase
EC numbers: 5.3.3.1 (steroid Delta-isomerase)
Source identifiers: KEGG R02644, ModelSEED rxn01914
MetaNetX MNXR147728
